Relaxin IV Signaling Pathway (SMP0688465)

Organism: Homo sapiens
Category: Signaling

Proteins:
Adenylate cyclase type 10 (ADCY10, Q96PN6); 1-phosphatidylinositol 4,5-bisphosphate phosphodiesterase beta-1 (PLCB1, Q9NQ66); Guanine nucleotide-binding protein G(o) subunit alpha (GNAO1, P09471); Guanine nucleotide-binding protein G(k) subunit alpha (GNAI3, P08754); Guanine nucleotide-binding protein subunit alpha-15 (GNA15, P30679)

Genes in the diagram:
INSL5, RXFP4

Compounds and other labels in the diagram:
Calcium; diacylglycerol; Inositol 1,4,5-trisphosphate; Magnesium; Peptide; Phosphatidylinositol 4,5-bisphosphate

Summary:
The RXFP4 signaling pathway is initiated when the insulin-like peptide INSL5 binds to the RXFP4 receptor, a G protein-coupled receptor (GPCR) predominantly expressed in the human colon and hypothalamus. Upon ligand binding, RXFP4 primarily couples to Gi/o proteins, leading to inhibition of adenylyl cyclase and a subsequent decrease in intracellular cAMP levels. This downregulation of cAMP reduces protein kinase A (PKA) activity and alters downstream transcription factors such as CREB, ultimately affecting gene expression. Additionally, RXFP4 activation may trigger secondary signaling cascades through Gβγ subunits, influencing ion channel activity and MAPK/ERK pathways. In enteric neurons and L-cells of the colon, RXFP4 signaling modulates gut motility and hormone secretion, while in the hypothalamus, it plays a role in suppressing appetite and regulating energy balance. After activation, RXFP4 can be internalized via β-arrestin-mediated endocytosis, allowing for receptor recycling or further intracellular signaling. Overall, RXFP4 acts as a key component in gut-brain axis communication, integrating metabolic and neuroendocrine signals.

References:
PMID 14522967, PMID 14623098, PMID 14530218, PMID 23993195, PMID 26485252, PMID 27625011, PMID 3100330, PMID 3120178, PMID 2834384, PMID 22560091, PMID 3109953, PMID 1905813, PMID 20736409